Pathway: dTMP biosynthesis via salvage pathway
Organism: Escherichia coli (strain SE11)

Class: Pyrimidine metabolism

Sub-pathway: dTMP from thymine
Step 1 of 2: Thymidine phosphorylase, gene deoA (ECSE_4657), UniProt B6I6M9, EC 2.4.2.4
  thymidine + phosphate = 2-deoxy-alpha-D-ribose 1-phosphate + thymine [RHEA:16037]
  Evidence for the pathway: by sequence model
